Curated chemical-gene interactions, Comparative Toxicogenomics Database
Organism: Capra hircus

The compound affects the expression of mRNA:
- IL2, SOD1 (PMID 23052575)

Interactions in context:
- Vitamin E affects the reaction [the compound affects the expression of IL2 mRNA] (PMID 23052575)
- Vitamin E affects the reaction [the compound affects the expression of SOD1 mRNA] (PMID 23052575)

Compound: Arsenic (MeSH D001151)
